Ptk2: innate immunity interactions
Curated in InnateDB. Organism: Mus musculus.

- Complex of 3 interactors (physical association). anti bait coimmunoprecipitation, macrophage, ascites, PMID 22493489
- Complex of 3 interactors (physical association). coimmunoprecipitation, epithelial cell, teratocarcinoma cell line, PMID 18273060
- Ptk2 interacts with Eps8 (physical association). anti bait coimmunoprecipitation, macrophage, ascites, PMID 22493489
- Ptk2 interacts with Myd88 (physical association). anti bait coimmunoprecipitation, macrophage, ascites, PMID 22493489
- Ptk2 interacts with Pik3r1 (physical association). anti bait coimmunoprecipitation, epithelial cell, collecting duct, PMID 15494312
- Ptk2 interacts with Pxn (physical association). anti bait coimmunoprecipitation, epithelial cell, collecting duct, PMID 15494312; anti bait coimmunoprecipitation, brain hippocampus, PMID 16298995; coimmunoprecipitation, PMID 10931187